Reaction: CMP (MNXM1103302) + 1-alkyl 2-acylglycerol 3-phosphoethanolamine (MNXM164031) + H2O (WATER) = CDP-ethanolamine (MNXM1103456) + 1-alkyl 2-acylglycerol (MNXM741344)
Not balanced or not checked.
Compounds:
- CMP (MNXM1103302; chebi:60377), C9H12N3O8P, charge -2, SMILES NC1=NC(=O)N([C@@H]2O[C@H](COP(=O)([O-])[O-])[C@@H](O)[C@H]2O)C=C1
- 1-alkyl 2-acylglycerol 3-phosphoethanolamine (MNXM164031; biggM:ak2gpe_cho), C6H12NO7P*2, charge 0, SMILES [*]OCC(COP(=O)(O)OCCN)OC([*])=O
- H2O (WATER; mnx:WATER), H2O, charge 0, SMILES [H]O[H]
- CDP-ethanolamine (MNXM1103456; chebi:57876), C11H19N4O11P2, charge -1, SMILES NC1=NC(=O)N([C@@H]2O[C@H](COP(=O)([O-])OP(=O)([O-])OCC[NH3+])[C@@H](O)[C@H]2O)C=C1
- 1-alkyl 2-acylglycerol (MNXM741344; biggM:ak2g_cho), C4H6O4*2, charge 0, SMILES [*]OC[C@H](CO)OC([*])=O

The same reaction in each source database:
- BiGG: CMP C9H12N3O8P + H2O H2O + 1-alkyl 2-acylglycerol 3-phosphoethanolamine = H+ + CDPethanolamine C11H19N4O11P2 + 1-alkyl 2-acylglycerol

Names: Alkyl acylglycerol phosphoethanolamine transferase

Source identifiers: BiGG AGLPET_cho
MetaNetX MNXR95536
